Type: synthetic organic

Targets:
Rev-Erb-α [NR1D1] (agonist; pIC50 6.1; human; PMID 22460951)
Rev-Erb-β [NR1D2] (agonist; pIC50 6.2; human; PMID 22460951)

Ligand: SR9011